A pathway curated in 40 organisms.

Members:
- Glucose-1-phosphate adenylyltransferase (EC 2.7.7.27), 12 proteins: alpha-D-glucose 1-phosphate + ATP + H(+) = ADP-alpha-D-glucose + diphosphate
- Capsular polysaccharide biosynthesis protein CapA, 7 proteins
- Tyrosine-protein phosphatase CpsB (EC 3.1.3.48), 6 proteins: O-phospho-L-tyrosyl-[protein] + H2O = L-tyrosyl-[protein] + phosphate
- Capsular polysaccharide biosynthesis protein CpsC, 6 proteins
- Tyrosine-protein kinase CpsD (EC 2.7.10.2), 6 proteins: L-tyrosyl-[protein] + ATP = O-phospho-L-tyrosyl-[protein] + ADP + H(+)
- D-glycero-alpha-D-manno-heptose-1,7-bisphosphate 7-phosphatase (EC 3.1.3.83), 3 proteins: D-glycero-alpha-D-manno-heptose 1,7-bisphosphate + H2O = D-glycero-alpha-D-manno-heptose 1-phosphate + phosphate
- UDP-glucose 6-dehydrogenase (EC 1.1.1.22), 3 proteins: UDP-alpha-D-glucose + 2 NAD(+) + H2O = UDP-alpha-D-glucuronate + 2 NADH + 3 H(+)
- UTP--glucose-1-phosphate uridylyltransferase (EC 2.7.7.9), 3 proteins: alpha-D-glucose 1-phosphate + UTP + H(+) = UDP-alpha-D-glucose + diphosphate
- UDP-N-acetylglucosamine 2-epimerase (EC 5.1.3.14), 2 proteins: UDP-N-acetyl-alpha-D-glucosamine = UDP-N-acetyl-alpha-D-mannosamine
- 1,4-alpha-glucan branching enzyme GlgB (EC 2.4.1.18), 2 proteins: Transfers a segment of a (1->4)-alpha-D-glucan chain to a primary hydroxy group in a similar glucan chain.
- Alpha-maltose-1-phosphate synthase (EC 2.4.1.342), 2 proteins: ADP-alpha-D-glucose + alpha-D-glucose 1-phosphate = alpha-maltose 1-phosphate + ADP + H(+)
- Trehalose synthase/amylase TreS (EC 3.2.1.1, 5.4.99.16), 2 proteins: D-maltose = alpha,alpha-trehalose; Endohydrolysis of (1->4)-alpha-D-glucosidic linkages in polysaccharides containing three or more (1->4)-alpha-linked D-glucose units.
- Phosphoheptose isomerase (EC 5.3.1.28), 2 proteins: 2 D-sedoheptulose 7-phosphate = D-glycero-alpha-D-manno-heptose 7-phosphate + D-glycero-beta-D-manno-heptose 7-phosphate
- Bifunctional ribulose 5-phosphate reductase/CDP-ribitol pyrophosphorylase Acs1 (EC 2.7.7.40, 1.1.1.405), 1 protein: D-ribitol 5-phosphate + CTP + H(+) = CDP-L-ribitol + diphosphate; D-ribitol 5-phosphate + NADP(+) = D-ribulose 5-phosphate + NADPH + H(+)
- Bifunctional ribulose 5-phosphate reductase/CDP-ribitol pyrophosphorylase Bcs1 (EC 2.7.7.40, 1.1.1.405), 1 protein: D-ribitol 5-phosphate + CTP + H(+) = CDP-L-ribitol + diphosphate; D-ribitol 5-phosphate + NADP(+) = D-ribulose 5-phosphate + NADPH + H(+)
- Cytidine diphosphoramidate kinase (EC 2.7.1.224), 1 protein: cytidine 5'-diphosphoramidate + ATP = cytidine 3'-phospho-5'-diphosphoramidate + ADP + H(+)
- CTP:phosphoglutamine cytidylyltransferase (EC 2.7.7.103), 1 protein: N(5)-phospho-L-glutamine + CTP + H(+) = N(5)-(cytidine 5'-diphosphoramidyl)-L-glutamine + diphosphate
- Gamma-glutamyl-CDP-amidate hydrolase (EC 3.5.1.129), 1 protein: N(5)-(cytidine 5'-diphosphoramidyl)-L-glutamine + H2O = cytidine 5'-diphosphoramidate + L-glutamate + H(+)
- L-glutamine kinase (EC 2.7.3.13), 1 protein: L-glutamine + ATP + H2O = N(5)-phospho-L-glutamine + AMP + phosphate + 2 H(+)
- GDP-D-glycero-alpha-D-manno-heptose dehydrogenase (EC 1.1.98.-), 1 protein: GDP-D-glycero-alpha-D-manno-heptose + 2-oxoglutarate = GDP-D-glycero-4-keto-alpha-D-lyxo-heptose + (S)-2-hydroxyglutarate
- L-serine phosphate decarboxylase Cj1436c (EC 4.1.1.-), 1 protein: O-phospho-L-serine + H(+) = phosphoethanolamine + CO2
- Dihydroxyacetone phosphate transaminase Cj1437c (EC 2.6.1.-), 1 protein: dihydroxyacetone phosphate + L-glutamate = (S)-serinol phosphate + 2-oxoglutarate
- Phosphoheptose isomerase 2 (EC 5.3.1.28), 1 protein: 2 D-sedoheptulose 7-phosphate = D-glycero-alpha-D-manno-heptose 7-phosphate + D-glycero-beta-D-manno-heptose 7-phosphate
- D-glycero-alpha-D-manno-heptose 7-phosphate kinase (EC 2.7.1.168), 1 protein: D-glycero-alpha-D-manno-heptose 7-phosphate + ATP = D-glycero-alpha-D-manno-heptose 1,7-bisphosphate + ADP + H(+)
- D-glycero-alpha-D-manno-heptose 1-phosphate guanylyltransferase (EC 2.7.7.71), 1 protein: D-glycero-alpha-D-manno-heptose 1-phosphate + GTP + H(+) = GDP-D-glycero-alpha-D-manno-heptose + diphosphate
- Capsule biosynthesis protein CapA, 1 protein
- Capsule biosynthesis protein CapB, 1 protein
- Capsule biosynthesis protein CapC, 1 protein
- Capsule biosynthesis protein CapD proenzyme (EC 2.3.2.-), 1 protein
- Putative tyrosine-protein kinase CapB (EC 2.7.10.2), 1 protein: L-tyrosyl-[protein] + ATP = O-phospho-L-tyrosyl-[protein] + ADP + H(+)
- Putative tyrosine-protein phosphatase CapC (EC 3.1.3.48), 1 protein: O-phospho-L-tyrosyl-[protein] + H2O = L-tyrosyl-[protein] + phosphate
- Capsular polysaccharide biosynthesis protein CapD, 1 protein
- Protein CapE, 1 protein
- Capsular polysaccharide biosynthesis protein CapF, 1 protein
- Protein CapG, 1 protein
- Capsular polysaccharide biosynthesis glycosyltransferase CapH (EC 2.4.-.-), 1 protein
- Protein CapI (EC 4.-.-.-), 1 protein
- Protein CapJ, 1 protein
- Protein CapK, 1 protein
- Protein CapL, 1 protein
- Capsular polysaccharide biosynthesis glycosyltransferase CapM (EC 2.4.-.-), 1 protein
- UDP-N-acetyl-D-mannosamine dehydrogenase (EC 1.1.1.336), 1 protein: UDP-N-acetyl-alpha-D-mannosamine + 2 NAD(+) + H2O = UDP-N-acetyl-alpha-D-mannosaminouronate + 2 NADH + 3 H(+)
- CDP-6-D-glucitol synthase (EC 1.1.1.-), 1 protein: CDP-6-D-glucitol + NADP(+) = CDP-6-keto-D-fructose + NADPH + H(+)
- D-fructose-6-phosphate cytidylyltransferase (EC 2.7.7.-), 1 protein: keto-D-fructose 6-phosphate + CTP + H(+) = CDP-6-keto-D-fructose + diphosphate
- UDP-glucose:undecaprenyl-phosphate glucose-1-phosphate transferase (EC 2.7.8.31), 1 protein: di-trans,octa-cis-undecaprenyl phosphate + UDP-alpha-D-glucose = alpha-D-glucosyl di-trans,octa-cis-undecaprenyl diphosphate + UMP
- Phosphomannomutase (EC 5.4.2.8), 1 protein: alpha-D-mannose 1-phosphate = D-mannose 6-phosphate
- UDP-N-acetylglucosamine 2-epimerase (EC 3.2.1.183), 1 protein: UDP-N-acetyl-alpha-D-glucosamine + H2O = aldehydo-N-acetyl-D-mannosamine + UDP + H(+)
- N-acetylneuraminate synthase (EC 2.5.1.56), 1 protein: N-acetyl-D-mannosamine + phosphoenolpyruvate + H2O = N-acetylneuraminate + phosphate
- N-acylneuraminate cytidylyltransferase (EC 2.7.7.43), 1 protein: an N-acylneuraminate + CTP = a CMP-N-acyl-beta-neuraminate + diphosphate; N-acetylneuraminate + CTP = CMP-N-acetyl-beta-neuraminate + diphosphate
- Capsular polysaccharide biosynthesis protein RkpI, 1 protein
- Glucose-1-phosphate thymidylyltransferase (EC 2.7.7.24), 1 protein: dTTP + alpha-D-glucose 1-phosphate + H(+) = dTDP-alpha-D-glucose + diphosphate
- Vi polysaccharide biosynthesis protein TviA, 1 protein
- Vi polysaccharide biosynthesis protein TviD, 1 protein
- Vi polysaccharide biosynthesis protein VipC/TviE, 1 protein
- UDP-N-acetyl-D-glucosamine 6-dehydrogenase (EC 1.1.1.136), 1 protein: UDP-N-acetyl-alpha-D-glucosamine + 2 NAD(+) + H2O = UDP-2-acetamido-2-deoxy-alpha-D-glucuronate + 2 NADH + 3 H(+)
- UDP-N-acetyl-alpha-D-glucosaminouronate 4-epimerase (EC 5.1.3.45, 5.1.3.7), 1 protein: UDP-2-acetamido-2-deoxy-alpha-D-glucuronate = UDP-2-acetamido-2-deoxy-alpha-D-galacturonate; UDP-N-acetyl-alpha-D-glucosamine = UDP-N-acetyl-alpha-D-galactosamine
- Probable capsular polysaccharide biosynthesis protein YwqC, 1 protein

Pathway: capsule polysaccharide biosynthesis (capsule biogenesis).
